Pathway figure: Schematic presentation of PI3K-Akt intracellular signaling
Paper: Altered Insulin Signaling in Alzheimer’s Disease Brain – Special Emphasis on PI3K-Akt Pathway. Sami Gabbouj, et al. Front Neurosci. 2019;13:629. PMC6591470, F1
Candidate Homo sapiens genes, from OCR of the figure and alias matching: TREM2, PTEN, GRB2, SYK, GSK3B

Caption: A schematic presentation of PI3K-Akt intracellular signaling. Different extracellular stimuli, e.g., growth factors mediate their effects by receptors belonging to receptor tyrosine kinase (RTK) family locating in the cell membrane. Binding of insulin to IR leads to activating tyrosine phosphorylation of insulin receptor substrate (IRS). This activates phosphatidylinositol-4,5-bisphosphate 3-kinase (PI3K) consisting of regulatory p85 and catalytic p110 subunits. PI3K converts phosphatidylinositol (3,4)-bisphosphate (PIP2) into phosphatidylinositol (3,4,5)-trisphosphate (PIP3), which recruits Akt-kinase to cell membrane. PIP3 activates phosphoinositide-dependent protein kinase 1 (PDK1) to phosphorylate threonine 308 site in Akt1. For the full activation of Akt, serine 473 phosphorylation by mammalian target for rapamycin complex 2 (mTORC2) is needed. PI3K-Akt pathway regulates several cellular functions via downstream factors; Akt substrate 160 kDa (AS160) controls insulin dependently on glucose transporter 4 (GLUT4) translocation to the cell membrane and glucose uptake into the cell, mTORC1 regulates autophagy, protein synthesis, and cell growth, glycogen synthase kinase 3 (GSK3) affects glycogen synthesis, axon growth, and tau phosphorylation, and forkhead box (FOX) transcription factors regulate many functions, such as cell survival. In microglia, cell surface receptor TREM2 signaling regulates the phagocytosis, motility, autophagy, survival, and proliferation. TREM2 is activated by several ligands including phospholipids, lipoproteins, and oligomeric Aβ leading to interaction with activating adaptor protein DAP12. This in turn, leads to activation of PI3K-Akt pathway.
